Module: Xanthomonas spp. pathogenicity signature, T3SS and effectors
KEGG module M00660
Class: Signature modules > Gene set > Plant pathogenicity

Required orthologs, block by block
1. complex of type III secretion protein J (yscJ, sctJ, K03222) + type III secretion protein R (yscR, sctR, K03226) + type III secretion protein S (yscS, sctS, K03227) + type III secretion protein T (yscT, sctT, K03228) + type III secretion protein U (yscU, sctU, K03229) + type III secretion protein V (yscV, sctV, K03230) + ATP synthase in type III secretion protein N (yscN, sctN, K03224) + type III secretion protein Q (yscQ, sctQ, K03225) + type III secretion protein L (yscL, sctL, K03223) + type III secretion inner rod protein HrpB2 (hrpB2, K18374) + type III secretion translocon protein HrpF (hrpF, K18376)
2. type III secretion protein HrpB1 (hrpB1, K18373)
3. type III secretion hrp pilus HrpE (hrpE, K18375)
4. lysozyme-related protein Hpa2 (hpa2, K18377)
5. type III secretion harpin protein Hpa1 (hpa1, K18378)
6. type III secretion regulatory protein HpaA (hpaA, K18379)
7. type III secretion control protein HpaB (hpaB, K18380)
8. type III secretion control protein HpaP (hpaC, K18381)

Logical definition
K03222+K03226+K03227+K03228+K03229+K03230+K03224+K03225+K03223+K18374+K18376 K18373 K18375 K18377 K18378 K18379 K18380 K18381

Organisms with the complete set
34 genomes: Bacteria 34
Including Xanthomonas campestris pv. campestris ATCC 33913, Xanthomonas campestris pv. campestris 8004, Xanthomonas campestris pv. campestris B100, Xanthomonas campestris pv. raphani, Xanthomonas euvesicatoria pv. vesicatoria, Xanthomonas euvesicatoria pv. citrumelo F1

References
Buttner D and He SY. Type III protein secretion in plant pathogenic bacteria. Plant Physiol 150:1656-64 (2009) doi:10.1104/pp.109.139089
